Zinc transporters

Organism: Homo sapiens
Source: Reactome R-HSA-435354; GO: zinc ion transmembrane transport (GO:0071577)

Zinc is an essential element for all organisms because it serves as a catalytic or structural cofactor for many different proteins. Cellular zinc homoeostasis is co-ordinated through Zn2+-specific transporters which are members of two distinct gene families. Members of the SLC39 gene family (ZRTL-like import proteins1-14, ZIP1-14) are responsible for Zn2+ import into the cytoplasm, either across the plasma membrane or out of intracellular organelles. In contrast, members of the SLC30 gene family (zinc transporters 1-10, ZnT1-10) export Zn2+ from the cytoplasm, either across the plasma membrane into the extracellular space or into intracellular organelles (Murakami M and Hirano T, 2008; Devirgiliis C et al, 2007; Eide DJ, 2006).
PMID: 18754861, 17374385, 16675045

Parent pathway: Metal ion SLC transporters
Sub-pathways:
- Zinc influx into cells by the SLC39 gene family
- Zinc efflux and compartmentalization by the SLC30 family

Participating genes (sub-pathways included) (15): SLC30A1, SLC30A2, SLC30A3, SLC30A5, SLC30A8, SLC39A1, SLC39A10, SLC39A14, SLC39A2, SLC39A3, SLC39A4, SLC39A5, SLC39A6, SLC39A7, SLC39A8